# probable acyl-CoA thiolase (PA2553)

Organism: Pseudomonas aeruginosa PAO1
Location: Cytoplasmic
General function: metabolic process
Specific function: transferase activity, transferring acyl groups other than amino-acyl groups, catalytic activity

## Reactions
a 2,3,4-saturated fatty acyl CoA + acetyl-CoA <= a 3-oxoacyl-CoA + coenzyme A
octanoyl-CoA + acetyl-CoA <= 3-oxodecanoyl-CoA + coenzyme A

## Gene Ontology
Function: transferase activity, transferring acyl groups other than amino-acyl groups; catalytic activity
Process: metabolic process